Ubiquinone biosynthesis in Glaesserella parasuis serovar 5 (strain SH0165) (Haemophilus parasuis)

Class: Cofactor biosynthesis

Member: 3-octaprenyl-4-hydroxybenzoate carboxy-lyase, gene ubiD (HAPS_1885), UniProt B8F7S2, EC 4.1.1.98
  a 4-hydroxy-3-(all-trans-polyprenyl)benzoate + H(+) = a 2-(all-trans-polyprenyl)phenol + CO2 [RHEA:41680]
  Cofactors: prenylated FMN, Mn(2+)
  Location: Cell membrane; Peripheral membrane protein
  Evidence for the pathway: by sequence model
Member: Ubiquinone biosynthesis O-methyltransferase, gene ubiG (HAPS_0498), UniProt B8F4B1, EC 2.1.1.222, 2.1.1.64
  a 3-demethylubiquinol + S-adenosyl-L-methionine = a ubiquinol + S-adenosyl-L-homocysteine + H(+) [RHEA:44380]
  a 3-(all-trans-polyprenyl)benzene-1,2-diol + S-adenosyl-L-methionine = a 2-methoxy-6-(all-trans-polyprenyl)phenol + S-adenosyl-L-homocysteine + H(+) [RHEA:31411]
  Function: O-methyltransferase that catalyzes the 2 O-methylation steps in the ubiquinone biosynthetic pathway.
  Evidence for the pathway: by sequence model
Regulator: Probable protein kinase UbiB, gene ubiB (HAPS_1373), UniProt B8F6K1, EC 2.7.-.-
  Location: Cell inner membrane; Single-pass membrane protein
  Function: Is probably a protein kinase regulator of UbiI activity which is involved in aerobic coenzyme Q (ubiquinone) biosynthesis.
